Curated chemical-gene interactions, Comparative Toxicogenomics Database (part 5 of 18)
Organism: Rattus norvegicus

- Quercetin inhibits the reaction [the compound results in increased expression of CCN2 mRNA] (PMID 22989100)
- theanine inhibits the reaction [the compound results in increased expression of CCN2 protein] (PMID 25852135)
- theanine inhibits the reaction [the compound results in increased expression of CCNA2 mRNA] (PMID 25852135)
- hesperetin analog inhibits the reaction [the compound results in increased expression of CCND1 protein] (PMID 27818223)
- schizandrin B inhibits the reaction [the compound results in increased expression of CCNG1 mRNA] (PMID 31150632)
- schizandrin B inhibits the reaction [the compound results in increased expression of CCNK mRNA] (PMID 31150632)
- schizandrin B inhibits the reaction [the compound results in increased expression of CCP110 mRNA] (PMID 31150632)
- schizandrin B inhibits the reaction [the compound results in decreased expression of CCS mRNA] (PMID 31150632)
- schizandrin B inhibits the reaction [the compound results in increased expression of CCT2 mRNA] (PMID 31150632)
- schizandrin B inhibits the reaction [the compound results in increased expression of CCT3 mRNA] (PMID 31150632)
- [Olive Oil analog co-treated with the compound] affects the expression of CCT4 protein (PMID 25303780)
- schizandrin B inhibits the reaction [the compound results in increased expression of CCT5 mRNA] (PMID 31150632)
- schizandrin B inhibits the reaction [the compound results in increased expression of CCT6A mRNA] (PMID 31150632)
- schizandrin B inhibits the reaction [the compound results in increased expression of CCT6A-PS1 mRNA] (PMID 31150632)
- schizandrin B inhibits the reaction [the compound results in increased expression of CCT6A-PS7 mRNA] (PMID 31150632)
- schizandrin B inhibits the reaction [the compound results in increased expression of CCT7 mRNA] (PMID 31150632)
- schizandrin B inhibits the reaction [the compound results in increased expression of CCT7-PS1 mRNA] (PMID 31150632)
- schizandrin B inhibits the reaction [the compound results in increased expression of CCT8 mRNA] (PMID 31150632)
- schizandrin B inhibits the reaction [the compound results in decreased expression of CD19 mRNA] (PMID 31150632)
- schizandrin B inhibits the reaction [the compound results in increased expression of CD2AP mRNA] (PMID 31150632)
- schizandrin B inhibits the reaction [the compound results in increased expression of CD300LD mRNA] (PMID 31150632)
- schizandrin B inhibits the reaction [the compound results in decreased expression of CD320 mRNA] (PMID 31150632)
- schizandrin B inhibits the reaction [the compound results in increased expression of CD44 mRNA] (PMID 31150632)
- schizandrin B inhibits the reaction [the compound results in decreased expression of CD47 mRNA] (PMID 31150632)
- schizandrin B inhibits the reaction [the compound results in decreased expression of CD59 mRNA] (PMID 31150632)
- schizandrin B inhibits the reaction [the compound results in decreased expression of CD8A mRNA] (PMID 31150632)
- schizandrin B inhibits the reaction [the compound results in decreased expression of CD99L2 mRNA] (PMID 31150632)
- schizandrin B inhibits the reaction [the compound results in decreased expression of CDC14B mRNA] (PMID 31150632)
- schizandrin B inhibits the reaction [the compound results in increased expression of CDC25A mRNA] (PMID 31150632)
- schizandrin B inhibits the reaction [the compound results in decreased expression of CDC26 mRNA] (PMID 31150632)
- schizandrin B inhibits the reaction [the compound results in increased expression of CDC37L1 mRNA] (PMID 31150632)
- schizandrin B inhibits the reaction [the compound results in increased expression of CDCA4 mRNA] (PMID 31150632)
- Carvedilol inhibits the reaction [the compound results in decreased expression of CDH1 protein] (PMID 30254303)
- schizandrin B inhibits the reaction [the compound results in increased expression of CDH17 mRNA] (PMID 31150632)
- schizandrin B inhibits the reaction [the compound results in decreased expression of CDIP1 mRNA] (PMID 31150632)
- schizandrin B inhibits the reaction [the compound results in decreased expression of CDK2 mRNA] (PMID 31150632)
- schizandrin B inhibits the reaction [the compound results in decreased expression of CDK5 mRNA] (PMID 31150632)
- schizandrin B inhibits the reaction [the compound results in increased expression of CDK8 mRNA] (PMID 31150632)
- schizandrin B inhibits the reaction [the compound results in decreased expression of CDKL4 mRNA] (PMID 31150632)
- schizandrin B inhibits the reaction [the compound results in increased expression of CDKN1A mRNA] (PMID 31150632)
- schizandrin B inhibits the reaction [the compound results in increased expression of CDKN2B mRNA] (PMID 31150632)
- schizandrin B inhibits the reaction [the compound results in increased expression of CDR2 mRNA] (PMID 31150632)
- schizandrin B inhibits the reaction [the compound results in increased expression of CDV3 mRNA] (PMID 31150632)
- schizandrin B inhibits the reaction [the compound results in increased expression of CDYL mRNA] (PMID 31150632)
- schizandrin B inhibits the reaction [the compound results in decreased expression of CEACAM1 mRNA] (PMID 31150632)
- schizandrin B inhibits the reaction [the compound results in increased expression of CEACAM18 mRNA] (PMID 31150632)
- schizandrin B inhibits the reaction [the compound results in increased expression of CEBPD mRNA] (PMID 31150632)
- schizandrin B inhibits the reaction [the compound results in increased expression of CEBPZ mRNA] (PMID 31150632)
- schizandrin B inhibits the reaction [the compound results in decreased expression of CENPM mRNA] (PMID 31150632)
- schizandrin B inhibits the reaction [the compound results in decreased expression of CEP15 mRNA] (PMID 31150632)
- schizandrin B inhibits the reaction [the compound results in decreased expression of CEP250 mRNA] (PMID 31150632)
- schizandrin B inhibits the reaction [the compound results in increased expression of CEP43 mRNA] (PMID 31150632)
- schizandrin B inhibits the reaction [the compound results in decreased expression of CES1A mRNA] (PMID 31150632)
- schizandrin B inhibits the reaction [the compound results in decreased expression of CES1C mRNA] (PMID 31150632)
- schizandrin B inhibits the reaction [the compound results in decreased expression of CES1D mRNA] (PMID 31150632)
- schizandrin B inhibits the reaction [the compound results in decreased expression of CES1F mRNA] (PMID 31150632)
- schizandrin B inhibits the reaction [the compound results in decreased expression of CES2G mRNA] (PMID 31150632)
- schizandrin B inhibits the reaction [the compound results in decreased expression of CES4A mRNA] (PMID 31150632)
- schizandrin B inhibits the reaction [the compound results in decreased expression of CETN2 mRNA] (PMID 31150632)
- schizandrin B inhibits the reaction [the compound results in decreased expression of CFAP95 mRNA] (PMID 31150632)
- schizandrin B inhibits the reaction [the compound results in decreased expression of CFH mRNA] (PMID 31150632)
- schizandrin B inhibits the reaction [the compound results in decreased expression of CFHR1 mRNA] (PMID 31150632)
- schizandrin B inhibits the reaction [the compound results in decreased expression of CFHR2 mRNA] (PMID 31150632)
- schizandrin B inhibits the reaction [the compound results in decreased expression of CFHR4 mRNA] (PMID 31150632)
- schizandrin B inhibits the reaction [the compound results in decreased expression of CFI mRNA] (PMID 31150632)
- schizandrin B inhibits the reaction [the compound results in decreased expression of CGN mRNA] (PMID 31150632)
- schizandrin B inhibits the reaction [the compound results in decreased expression of CGNL1 mRNA] (PMID 31150632)
- schizandrin B inhibits the reaction [the compound results in decreased expression of CHAC2 mRNA] (PMID 31150632)
- schizandrin B inhibits the reaction [the compound results in increased expression of CHCHD4 mRNA] (PMID 31150632)
- schizandrin B inhibits the reaction [the compound results in decreased expression of CHCHD7 mRNA] (PMID 31150632)
- schizandrin B inhibits the reaction [the compound results in decreased expression of CHD3 mRNA] (PMID 31150632)
- schizandrin B inhibits the reaction [the compound results in decreased expression of CHD9 mRNA] (PMID 31150632)
- schizandrin B inhibits the reaction [the compound results in decreased expression of CHEK1 mRNA] (PMID 31150632)
- schizandrin B inhibits the reaction [the compound results in increased expression of CHERP mRNA] (PMID 31150632)
- schizandrin B inhibits the reaction [the compound results in increased expression of CHI3L1 mRNA] (PMID 31150632)
- schizandrin B inhibits the reaction [the compound results in decreased expression of CHIC1 mRNA] (PMID 31150632)
- schizandrin B inhibits the reaction [the compound results in decreased expression of CHN2 mRNA] (PMID 31150632)
- schizandrin B inhibits the reaction [the compound results in increased expression of CHPF mRNA] (PMID 31150632)
- schizandrin B inhibits the reaction [the compound results in decreased expression of CHPT1 mRNA] (PMID 31150632)
- schizandrin B inhibits the reaction [the compound results in decreased expression of CHRNE mRNA] (PMID 31150632)
- schizandrin B inhibits the reaction [the compound results in decreased expression of CIDEB mRNA] (PMID 31150632)
- schizandrin B inhibits the reaction [the compound results in increased expression of CKAP4 mRNA] (PMID 31150632)
- [Deferoxamine co-treated with Acetylcysteine] inhibits the reaction [the compound results in decreased activity of CKB protein] (PMID 19688255)
- schizandrin B inhibits the reaction [the compound results in increased expression of CKM mRNA] (PMID 31150632)
- schizandrin B inhibits the reaction [the compound results in increased expression of CKS2 mRNA] (PMID 31150632)
- schizandrin B inhibits the reaction [the compound results in increased expression of CLASP1 mRNA] (PMID 31150632)
- schizandrin B inhibits the reaction [the compound results in increased expression of CLCF1 mRNA] (PMID 31150632)
- schizandrin B inhibits the reaction [the compound results in decreased expression of CLCN2 mRNA] (PMID 31150632)
- schizandrin B inhibits the reaction [the compound results in decreased expression of CLCN4 mRNA] (PMID 31150632)
- schizandrin B inhibits the reaction [the compound results in decreased expression of CLDN1 mRNA] (PMID 31150632)
- schizandrin B inhibits the reaction [the compound results in increased expression of CLDN23 mRNA] (PMID 31150632)
- schizandrin B inhibits the reaction [the compound results in decreased expression of CLDN3 mRNA] (PMID 31150632)
- schizandrin B inhibits the reaction [the compound results in increased expression of CLINT1 mRNA] (PMID 31150632)
- schizandrin B inhibits the reaction [the compound results in decreased expression of CLMN mRNA] (PMID 31150632)
- schizandrin B inhibits the reaction [the compound results in increased expression of CLTB mRNA] (PMID 31150632)
- schizandrin B inhibits the reaction [the compound results in decreased expression of CMTM8 mRNA] (PMID 31150632)
- schizandrin B inhibits the reaction [the compound results in increased expression of CMTR2 mRNA] (PMID 31150632)
- schizandrin B inhibits the reaction [the compound results in decreased expression of CMYA5 mRNA] (PMID 31150632)
- schizandrin B inhibits the reaction [the compound results in decreased expression of CNNM2 mRNA] (PMID 31150632)
- schizandrin B inhibits the reaction [the compound results in increased expression of CNOT11 mRNA] (PMID 31150632)
- schizandrin B inhibits the reaction [the compound results in decreased expression of COASY mRNA] (PMID 31150632)
- schizandrin B inhibits the reaction [the compound results in decreased expression of COBL mRNA] (PMID 31150632)
- schizandrin B inhibits the reaction [the compound results in decreased expression of COBLL1 mRNA] (PMID 31150632)
- schizandrin B inhibits the reaction [the compound results in decreased expression of COL18A1 mRNA] (PMID 31150632)
- [the compound co-treated with Ethanol] results in increased expression of COL1A1 mRNA (PMID 30543783)
- [the compound co-treated with Interleukin 1 Receptor Antagonist Protein] results in increased expression of COL1A1 mRNA (PMID 16762003)
- Celecoxib promotes the reaction [the compound results in increased expression of COL1A1 mRNA] (PMID 16420518)
- Chlorogenic Acid inhibits the reaction [the compound results in increased expression of COL1A1 mRNA] (PMID 23146752)
- Curcumin inhibits the reaction [the compound results in increased expression of COL1A1 mRNA] (PMID 18006644)
- Cystamine inhibits the reaction [the compound results in increased expression of COL1A1 mRNA] (PMID 17708605)
- Dalteparin inhibits the reaction [the compound results in increased expression of COL1A1 mRNA] (PMID 17166617)
- Drugs, Chinese Herbal inhibits the reaction [the compound results in increased expression of COL1A1 mRNA] (PMID 12632512)
- hesperetin analog inhibits the reaction [the compound results in increased expression of COL1A1 mRNA] (PMID 27818223)
- KNG1 protein inhibits the reaction [the compound results in increased expression of COL1A1 protein] (PMID 18054572)
- [Methionine co-treated with Betaine co-treated with Choline co-treated with Folic Acid] inhibits the reaction [the compound results in increased expression of COL1A1 mRNA] (PMID 39736447)
- [Methionine co-treated with Betaine co-treated with Choline co-treated with Folic Acid] inhibits the reaction [the compound results in increased expression of COL1A1 protein] (PMID 39736447)
- methyl ferulate inhibits the reaction [[the compound co-treated with Ethanol] results in increased expression of COL1A1 mRNA] (PMID 30543783)
- Plant Extracts inhibits the reaction [the compound results in increased expression of COL1A1 mRNA] (PMID 17157831)
- Resveratrol inhibits the reaction [the compound affects the expression of COL1A1 mRNA] (PMID 23262250)
- Sulfasalazine inhibits the reaction [the compound results in increased expression of COL1A1 protein] (PMID 15633128)
- [the compound co-treated with Folic Acid] results in increased expression of COL1A2 mRNA (PMID 18156304)
- [Imatinib Mesylate co-treated with Perindopril] inhibits the reaction [the compound affects the expression of COL1A2 mRNA] (PMID 16596278)
- Imatinib Mesylate inhibits the reaction [the compound affects the expression of COL1A2 mRNA] (PMID 16596278)
- Perindopril inhibits the reaction [the compound affects the expression of COL1A2 mRNA] (PMID 16596278)
- PLAU protein inhibits the reaction [the compound results in increased expression of COL1A2 mRNA] (PMID 18481824)
- S-Adenosylmethionine inhibits the reaction [the compound results in increased expression of COL1A2 mRNA] (PMID 8878782)
- Sirolimus inhibits the reaction [the compound results in increased expression of COL1A2 mRNA] (PMID 10535884)
- [4-(3-(2-propyl-3-hydroxy-4-acetyl)phenoxy)propyloxyphenoxy acetic acid co-treated with the compound] results in increased expression of COL3A1 protein (PMID 12512042)
- [the compound co-treated with Ethanol] results in increased secretion of COL3A1 protein (PMID 30543783)
- Curcumin inhibits the reaction [the compound results in increased expression of COL3A1 mRNA] (PMID 22683883)
- Drugs, Chinese Herbal inhibits the reaction [the compound results in increased expression of COL3A1 mRNA] (PMID 12632512)
- methyl ferulate inhibits the reaction [[the compound co-treated with Ethanol] results in increased secretion of COL3A1 protein] (PMID 30543783)
- Plant Extracts inhibits the reaction [the compound results in increased expression of COL3A1 mRNA] (PMID 17157831)
- Plant Extracts inhibits the reaction [the compound results in increased expression of COL3A1 protein] (PMID 17157831)
- PLAU protein inhibits the reaction [the compound results in increased expression of COL3A1 mRNA] (PMID 18481824)
- puerarin inhibits the reaction [the compound results in increased expression of COL3A1 protein] (PMID 23500774)
- schizandrin B inhibits the reaction [the compound results in decreased expression of COMMD1 mRNA] (PMID 31150632)
- schizandrin B inhibits the reaction [the compound results in increased expression of COMMD6 mRNA] (PMID 31150632)
- schizandrin B inhibits the reaction [the compound results in decreased expression of COQ10A mRNA] (PMID 31150632)
- [Olive Oil analog co-treated with the compound] affects the expression of COQ9 protein (PMID 25303780)
- schizandrin B inhibits the reaction [the compound results in decreased expression of CPAMD8 mRNA] (PMID 31150632)
- schizandrin B inhibits the reaction [the compound results in decreased expression of CPAP mRNA] (PMID 31150632)
- schizandrin B inhibits the reaction [the compound results in decreased expression of CPB2 mRNA] (PMID 31150632)
- schizandrin B inhibits the reaction [the compound results in decreased expression of CPED1 mRNA] (PMID 31150632)
- schizandrin B inhibits the reaction [the compound results in decreased expression of CPN1 mRNA] (PMID 31150632)
- schizandrin B inhibits the reaction [the compound results in decreased expression of CPN2 mRNA] (PMID 31150632)
- schizandrin B inhibits the reaction [the compound results in decreased expression of CPPED1 mRNA] (PMID 31150632)
- schizandrin B inhibits the reaction [the compound results in decreased expression of CPQ mRNA] (PMID 31150632)
- [2-Acetylaminofluorene co-treated with the compound] affects the expression of CPS1 protein (PMID 11813887)
- schizandrin B inhibits the reaction [the compound results in decreased expression of CPS1 mRNA] (PMID 31150632)
- Glycyrrhizic Acid inhibits the reaction [the compound results in increased expression of CPT1A mRNA] (PMID 31918260)
- schizandrin B inhibits the reaction [the compound results in decreased expression of CPT1A mRNA] (PMID 31150632)
- Silybin inhibits the reaction [the compound results in increased expression of CPT1A mRNA] (PMID 31918260)
- schizandrin B inhibits the reaction [the compound results in increased expression of CRACDL mRNA] (PMID 31150632)
- schizandrin B inhibits the reaction [the compound results in decreased expression of CRAT mRNA] (PMID 31150632)
- Colforsin inhibits the reaction [the compound results in decreased expression of CREB1 protein modified form] (PMID 27590029)
- schizandrin B inhibits the reaction [the compound results in increased expression of CREB3 mRNA] (PMID 31150632)
- schizandrin B inhibits the reaction [the compound results in increased expression of CREB5 mRNA] (PMID 31150632)
- schizandrin B inhibits the reaction [the compound results in decreased expression of CREG1 mRNA] (PMID 31150632)
- schizandrin B inhibits the reaction [the compound results in increased expression of CRELD2 mRNA] (PMID 31150632)
- schizandrin B inhibits the reaction [the compound results in decreased expression of CRIP2 mRNA] (PMID 31150632)
- schizandrin B inhibits the reaction [the compound results in decreased expression of CROT mRNA] (PMID 31150632)
- schizandrin B inhibits the reaction [the compound results in increased expression of CRTC3 mRNA] (PMID 31150632)
- Celecoxib promotes the reaction [the compound results in increased expression of CRYAB mRNA] (PMID 16420518)
- schizandrin B inhibits the reaction [the compound results in increased expression of CRYAB mRNA] (PMID 31150632)
- schizandrin B inhibits the reaction [the compound results in increased expression of CRYBG3 mRNA] (PMID 31150632)
- schizandrin B inhibits the reaction [the compound results in decreased expression of CRYZ mRNA] (PMID 31150632)
- schizandrin B inhibits the reaction [the compound results in increased expression of CSF3R mRNA] (PMID 31150632)
- schizandrin B inhibits the reaction [the compound results in decreased expression of CSK mRNA] (PMID 31150632)
- schizandrin B inhibits the reaction [the compound results in increased expression of CSMD1 mRNA] (PMID 31150632)
- schizandrin B inhibits the reaction [the compound results in increased expression of CSNK1G1 mRNA] (PMID 31150632)
- schizandrin B inhibits the reaction [the compound results in increased expression of CSNK1G3 mRNA] (PMID 31150632)
- schizandrin B inhibits the reaction [the compound results in decreased expression of CSRP2 mRNA] (PMID 31150632)
- schizandrin B inhibits the reaction [the compound results in decreased expression of CTDSP1 mRNA] (PMID 31150632)
- schizandrin B inhibits the reaction [the compound results in decreased expression of CTDSP2 mRNA] (PMID 31150632)
- schizandrin B inhibits the reaction [the compound results in decreased expression of CTDSPL mRNA] (PMID 31150632)
- schizandrin B inhibits the reaction [the compound results in decreased expression of CTF1 mRNA] (PMID 31150632)
- schizandrin B inhibits the reaction [the compound results in decreased expression of CTH mRNA] (PMID 31150632)
- 1,3,7,9-tetramethyluric acid inhibits the reaction [[Dietary Fats co-treated with Ethanol co-treated with the compound] results in increased expression of CTNNB1 protein] (PMID 35872049)
- [Dietary Fats co-treated with Ethanol co-treated with the compound] results in increased expression of CTNNB1 protein (PMID 35872049)
- schizandrin B inhibits the reaction [the compound results in increased expression of CTPS1 mRNA] (PMID 31150632)
- schizandrin B inhibits the reaction [the compound results in decreased expression of CTSA mRNA] (PMID 31150632)
- schizandrin B inhibits the reaction [the compound results in decreased expression of CTSC mRNA] (PMID 31150632)
- schizandrin B inhibits the reaction [the compound results in decreased expression of CTSH mRNA] (PMID 31150632)
- schizandrin B inhibits the reaction [the compound results in decreased expression of CTSO mRNA] (PMID 31150632)
- schizandrin B inhibits the reaction [the compound results in increased expression of CTTN mRNA] (PMID 31150632)
- schizandrin B inhibits the reaction [the compound results in decreased expression of CUL4A mRNA] (PMID 31150632)
- schizandrin B inhibits the reaction [the compound results in decreased expression of CUTAL mRNA] (PMID 31150632)
- schizandrin B inhibits the reaction [the compound results in increased expression of CXCL1 mRNA] (PMID 31150632)
- schizandrin B inhibits the reaction [the compound results in decreased expression of CXCL11 mRNA] (PMID 31150632)
- [2-Acetylaminofluorene co-treated with the compound] results in increased expression of CXCL12 protein (PMID 12626097)
- schizandrin B inhibits the reaction [the compound results in decreased expression of CXCL12 mRNA] (PMID 31150632)
- [2-Acetylaminofluorene co-treated with the compound] results in increased expression of CXCR4 protein (PMID 12626097)
- schizandrin B inhibits the reaction [the compound results in decreased expression of CXXC5 mRNA] (PMID 31150632)
- schizandrin B inhibits the reaction [the compound results in decreased expression of CYB5A mRNA] (PMID 31150632)
- schizandrin B inhibits the reaction [the compound results in decreased expression of CYB5B mRNA] (PMID 31150632)
- schizandrin B inhibits the reaction [the compound results in decreased expression of CYB5RL mRNA] (PMID 31150632)
- CYGB protein inhibits the reaction [the compound results in increased expression of TGFB1 mRNA] (PMID 16581302)
- CYGB protein inhibits the reaction [the compound results in increased expression of TGFB1 protein] (PMID 16581302)
- CYGB protein inhibits the reaction [the compound results in increased expression of TIMP1 mRNA] (PMID 16581302)
- schizandrin B inhibits the reaction [the compound results in increased expression of CYGB mRNA] (PMID 31150632)
- schizandrin B inhibits the reaction [the compound results in decreased expression of CYP17A1 mRNA] (PMID 31150632)
- the compound inhibits the reaction [CYP1A1 protein results in increased reduction of sodium chromate(VI)] (PMID 1903091)
- Curcumin inhibits the reaction [the compound results in decreased activity of CYP1A1 protein] (PMID 16288784)
- [Ketoconazole co-treated with the compound] results in increased expression of CYP1A1 mRNA (PMID 31168027)
- [2-amino-3,8-dimethylimidazo(4,5-f)quinoxaline co-treated with the compound] results in increased expression of CYP1A2 mRNA (PMID 20930465)
- 2-amino-3,8-dimethylimidazo(4,5-f)quinoxaline promotes the reaction [the compound results in decreased expression of CYP1A2 protein] (PMID 20930465)
- Curcumin inhibits the reaction [the compound results in decreased activity of CYP1A2 protein] (PMID 16288784)
- CYP1A2 protein results in increased metabolism of the compound (PMID 15988118)
- schizandrin B inhibits the reaction [the compound results in decreased expression of CYP1A2 mRNA] (PMID 31150632)
- schizandrin B inhibits the reaction [the compound results in decreased expression of CYP27A1 mRNA] (PMID 31150632)
- schizandrin B inhibits the reaction [the compound results in decreased expression of CYP2A1 mRNA] (PMID 31150632)
- the compound inhibits the reaction [CYP2B1 protein results in increased reduction of sodium chromate(VI)] (PMID 1903091)
- schizandrin B inhibits the reaction [the compound results in decreased expression of CYP2B3 mRNA] (PMID 31150632)
- schizandrin B inhibits the reaction [the compound results in decreased expression of CYP2C12 mRNA] (PMID 31150632)
- schizandrin B inhibits the reaction [the compound results in decreased expression of CYP2C23 mRNA] (PMID 31150632)
- schizandrin B inhibits the reaction [the compound results in decreased expression of CYP2C6 mRNA] (PMID 31150632)
- schizandrin B inhibits the reaction [the compound results in decreased expression of CYP2C7 mRNA] (PMID 31150632)
- Curcumin inhibits the reaction [the compound results in decreased activity of CYP2C9 protein] (PMID 16288784)
- schizandrin B inhibits the reaction [the compound results in decreased expression of CYP2D2 mRNA] (PMID 31150632)
- schizandrin B inhibits the reaction [the compound results in decreased expression of CYP2D3 mRNA] (PMID 31150632)
- acteoside inhibits the reaction [the compound results in increased expression of and results in increased activity of CYP2E1 protein] (PMID 14672760)
- Alkaloids inhibits the reaction [the compound results in increased expression of CYP2E1 mRNA] (PMID 21224420)
- Alkaloids inhibits the reaction [the compound results in increased expression of CYP2E1 protein] (PMID 21224420)
- allyl sulfide inhibits the reaction [CYP2E1 protein results in increased metabolism of the compound] (PMID 7601153)
- the compound inhibits the reaction [CYP2E1 protein results in increased reduction of sodium chromate(VI)] (PMID 1903091)
- the compound results in increased expression of and results in increased activity of CYP2E1 protein (PMID 14672760)
- Chlormethiazole inhibits the reaction [CYP2E1 protein results in increased metabolism of the compound] (PMID 7601153)
- crocin inhibits the reaction [the compound results in decreased expression of CYP2E1 mRNA] (PMID 32633567)
- crocin inhibits the reaction [the compound results in increased activity of CYP2E1 protein] (PMID 25899501)
- CYP2E1 protein affects the metabolism of the compound (PMID 15772367)
- CYP2E1 protein results in increased metabolism of the compound (PMID 7601153)
- Drugs, Chinese Herbal inhibits the reaction [the compound results in increased expression of CYP2E1 mRNA] (PMID 24582681)
- ebselen inhibits the reaction [the compound results in increased expression of CYP2E1 mRNA] (PMID 11903743)
- Ethanol promotes the reaction [CYP2E1 protein results in increased metabolism of the compound] (PMID 7601153)
- isoliquiritigenin inhibits the reaction [the compound results in decreased expression of CYP2E1 mRNA] (PMID 25450236)
- isoliquiritigenin inhibits the reaction [the compound results in decreased expression of CYP2E1 protein] (PMID 25450236)
- phenethyl isothiocyanate inhibits the reaction [CYP2E1 protein results in increased metabolism of the compound] (PMID 7601153)
- Plant Extracts inhibits the reaction [the compound results in increased expression of CYP2E1 mRNA] (PMID 21224420, 29129047)
- Plant Extracts inhibits the reaction [the compound results in increased expression of CYP2E1 protein] (PMID 21224420)
- Propolis inhibits the reaction [the compound results in decreased activity of CYP2E1 protein] (PMID 17410408)
- schizandrin B inhibits the reaction [the compound results in decreased expression of CYP2E1 mRNA] (PMID 31150632)
- Silymarin inhibits the reaction [the compound results in decreased activity of CYP2E1 protein] (PMID 17410408)
- Silymarin inhibits the reaction [the compound results in increased expression of CYP2E1 mRNA] (PMID 24582681, 29129047)
- schizandrin B inhibits the reaction [the compound results in decreased expression of CYP2F4 mRNA] (PMID 31150632)
- schizandrin B inhibits the reaction [the compound results in decreased expression of CYP2T1 mRNA] (PMID 31150632)

Compound: Carbon Tetrachloride (MeSH D002251)
